Aerobic and anaerobic degradation of long-chain fatty acids: reactions of human microbiome metabolites

Source: MiMeDB, the Microbial Metabolites Database

Reactions (main precursor => main product):
2-trans,5-cis-tetradecadienoyl-CoA => 3,5-Tetradecadienoyl-CoA; enzyme: Fatty acid oxidation complex subunit alpha; found in 1 microbe, among them Escherichia coli; source PathBank
2-trans,5-cis-tetradecadienoyl-CoA => 3-hydroxy-5-cis-tetradecenoyl-CoA; enzyme: Fatty acid oxidation complex subunit alpha; found in 1 microbe, among them Escherichia coli; source PathBank
(S)-3-hydroxylauroyl-CoA => (2E)-Dodecenoyl-CoA; enzyme: Fatty acid oxidation complex subunit alpha; found in 1 microbe, among them Escherichia coli; source PathBank
(S)-3-hydroxydecanoyl-CoA => (2E)-Decenoyl-CoA; enzyme: Fatty acid oxidation complex subunit alpha; found in 1 microbe, among them Escherichia coli; source PathBank
(S)-Hydroxyoctanoyl-CoA => (2E)-Octenoyl-CoA; enzyme: Fatty acid oxidation complex subunit alpha; found in 1 microbe, among them Escherichia coli; source PathBank
(S)-Hydroxyhexanoyl-CoA => (2E)-hexenoyl-CoA; enzyme: Fatty acid oxidation complex subunit alpha; found in 1 microbe, among them Escherichia coli; source PathBank
(S)-3-Hydroxytetradecanoyl-CoA => (2E)-Tetradecenoyl-CoA; enzyme: Fatty acid oxidation complex subunit alpha; found in 1 microbe, among them Escherichia coli; source PathBank
(S)-3-hydroxypalmitoyl-CoA => (2E)-Hexadecenoyl-CoA; enzyme: Fatty acid oxidation complex subunit alpha; found in 1 microbe, among them Escherichia coli; source PathBank
3-hydroxyoctadecanoyl-CoA => (2E)-Octadecenoyl-CoA; enzyme: Fatty acid oxidation complex subunit alpha; found in 1 microbe, among them Escherichia coli; source PathBank